Cystathionine
Homo sapiens, Comparative Toxicogenomics Database, MeSH D003540

Interactions in context:
- BAX protein inhibits the reaction [Cystathionine inhibits the reaction [Homocysteine results in increased activity of CASP3 protein]] (PMID 31885769)
- BTSA1 compound inhibits the reaction [Cystathionine inhibits the reaction [Homocysteine affects the localization of BAX protein]] (PMID 31885769)
- Cystathionine inhibits the reaction [Homocysteine affects the localization of BAX protein] (PMID 31885769)
- Cystathionine inhibits the reaction [Homocysteine results in increased expression of and affects the localization of BAX protein] (PMID 31885769)
- BTSA1 compound inhibits the reaction [Cystathionine inhibits the reaction [Homocysteine results in increased cleavage of CASP3 protein]] (PMID 31885769)
- Cystathionine inhibits the reaction [Homocysteine results in increased activity of and results in increased cleavage of CASP3 protein] (PMID 31885769)
- BTSA1 compound inhibits the reaction [Cystathionine inhibits the reaction [Homocysteine results in increased activity of CASP9 protein]] (PMID 31885769)
- Cystathionine inhibits the reaction [Homocysteine results in increased activity of CASP9 protein] (PMID 31885769)
- Cystathionine inhibits the reaction [Formaldehyde results in increased expression of CXCL8 protein] (PMID 27664576)
- KYAT1 protein results in increased amination of Cystathionine (PMID 22093698)
- Cystathionine inhibits the reaction [Formaldehyde results in increased expression of MMP1 protein] (PMID 27664576)

Effects on cell and tissue processes:
- [[Probenecid analog co-treated with Vinblastine] affects amino acid metabolic process] which results in decreased abundance of Cystathionine, in MCF-7 Cells (PMID 38101600)
- [sodium arsenite affects amino acid metabolic process] which results in decreased abundance of Cystathionine, in Hep G2 Cells (PMID 38734222)
- BAX protein inhibits the reaction [Cystathionine inhibits the reaction [Homocysteine results in increased apoptotic process]], in Human Umbilical Vein Endothelial Cells (PMID 31885769)
- [Cystathionine inhibits the reaction [Docosahexaenoic Acids results in increased transport of Glutathione]] which results in decreased apoptotic process, in Pancreas, Cell Line, Tumor (PMID 16201853)
- Cystathionine inhibits the reaction [Homocysteine results in increased apoptotic process], in Human Umbilical Vein Endothelial Cells (PMID 31885769)
- Cystathionine results in decreased apoptotic process, in Lymphoid Tissue, Cell Line, Tumor (PMID 16870155)
- Cystathionine inhibits the reaction [Homocysteine results in decreased cellular metabolic process], in Human Umbilical Vein Endothelial Cells (PMID 31885769)
- Cystathionine inhibits the reaction [Homocysteine results in increased lactate dehydrogenase activity], in Human Umbilical Vein Endothelial Cells, Extracellular Fluid (PMID 31885769)
- Cystathionine inhibits the reaction [[Homocysteine affects regulation of mitochondrial membrane potential] which results in increased membrane depolarization], in Human Umbilical Vein Endothelial Cells, Mitochondria (PMID 31885769)
- [Cystathionine inhibits the reaction [Docosahexaenoic Acids results in increased transport of Glutathione]] which results in decreased membrane lipid catabolic process, in Pancreas, Cell Line, Tumor (PMID 16201853)
- Cystathionine inhibits the reaction [Formaldehyde results in increased positive regulation of prostaglandin biosynthetic process], in Foreskin, Keratinocytes, Cells, Cultured (PMID 27664576)
- Cystathionine inhibits the reaction [[Formaldehyde results in increased positive regulation of prostaglandin biosynthetic process] which results in increased abundance of Dinoprostone], in Foreskin, Keratinocytes, Cells, Cultured (PMID 27664576)
- [Cantharidin affects regulation of cellular metabolic process] which results in decreased abundance of Cystathionine, in Hepatocytes, Cell Line (PMID 32726682)
- [Zoledronic Acid affects regulation of cellular metabolic process] which results in decreased abundance of Cystathionine, in Kidney Tubules, Proximal, Epithelial Cells, Cell Line (PMID 28871336)
- Cystathionine inhibits the reaction [Homocysteine results in increased release of cytochrome c from mitochondria], in Human Umbilical Vein Endothelial Cells, Mitochondria (PMID 31885769)
- Cystathionine inhibits the reaction [[Homocysteine affects superoxide anion generation] which results in increased abundance of Superoxides], in Human Umbilical Vein Endothelial Cells, Mitochondria (PMID 31885769)
